ATP + dADP = ADP + dATP ( Purine nucleotides and Nucleosides metabolism )
Source: INOH, through Pathway Commons. Organism: Homo sapiens.
These relations were computed from reaction records, so a cited paper may support only one of the underlying steps. Where INOH names a whole class, such as kinases, every member is listed, tested or not.

Relations between its molecules:
- Each of dADP, dATP is consumed under control of NME1, NME2, NME3, NME4, NME5, NME6, NME7.
- dADP is used to produce dATP.
- dATP is used to produce ATP, dADP.
- Each of NME1, NME2, NME3, NME4, NME5, NME6, NME7 controls production of dADP, dATP.
- dATP reacts with ADP.

Genes (7): NME1, NME2, NME3, NME4, NME5, NME6, NME7
Small molecules (4): ADP; ATP; dADP; dATP